Class: enzyme

Ligands:
- Approved drug: baricitinib (inhibitor, inhibition; pKd 6.9; human; PMID 32113509)
- SB203580 (inhibitor, inhibition; pIC50 6.9; human)

Target: cyclin G associated kinase
Family: Numb-associated kinase (NAK) family
Genes: human GAK; mouse Gak; rat Gak